Thiamine diphosphate biosynthesis in Leptothrix cholodnii (strain ATCC 51168 / LMG 8142 / SP-6) (Leptothrix discophora (strain SP-6))

Class: Cofactor biosynthesis

Member: Phosphomethylpyrimidine synthase, gene thiC (Lcho_2430), UniProt B1Y5I3, EC 4.1.99.17
  5-amino-1-(5-phospho-beta-D-ribosyl)imidazole + S-adenosyl-L-methionine = 4-amino-2-methyl-5-(phosphooxymethyl)pyrimidine + CO + 5'-deoxyadenosine + formate + L-methionine + 3 H(+) [RHEA:24840]
  Cofactors: [4Fe-4S] cluster
  Evidence for the pathway: by sequence model

Sub-pathway: 4-methyl-5-(2-phosphoethyl)-thiazole from 5-(2-hydroxyethyl)-4-methylthiazole
Step 1 of 1: Hydroxyethylthiazole kinase, gene thiM (Lcho_2206), UniProt B1Y3E4, EC 2.7.1.50
  5-(2-hydroxyethyl)-4-methylthiazole + ATP = 4-methyl-5-(2-phosphooxyethyl)-thiazole + ADP + H(+) [RHEA:24212]
  Cofactors: Mg(2+)
  Function: Catalyzes the phosphorylation of the hydroxyl group of 4-methyl-5-beta-hydroxyethylthiazole (THZ).
  Evidence for the pathway: by sequence model
